Synthetic pathway to obtain L1 and L2
Playing with Structural Parameters: Synthesis and Characterization of Two New Maltol-Based Ligands with Binding and Antineoplastic Properties. Eleonora Macedi, et al. Molecules. 2020 Feb;25(4):943. PMC7070877, S1
